Reaction: Reduced glutathione + 1-Nitronaphthalene-7,8-oxide <-> 1-Nitro-7-glutathionyl-8-hydroxy-7,8-dihydronaphthalene (SABIO-RK)